Curated chemical-gene interactions, Comparative Toxicogenomics Database
Organism: Mus musculus

Effects on cell and tissue processes:
- the compound promotes the reaction [tetramethylenedisulfotetramine affects regulation of neuronal action potential], in Hippocampus, Neurons, Neuroglia, Cells, Cultured (PMID 33483729)

Compound: ganaxolone (MeSH C105051)
